Organism: Escherichia coli K-12 MG1655
Source: RegulonDB 14.5 (part 1 of 4)
Regulator type: transcription factor
Targets: 283 genes (77 activated, 193 repressed, 11 both)
Site symmetry: inverted-repeat
Sequences: binding site in capitals, flanks in lower case

Regulated transcription units and genes:
- ftnA (promoter ftnAp, sigma70): ftnA, ferritin iron storage protein
    activator when bound to [2Fe-2S] cluster, site tgattaaagaAATAGCGGTAATGCGTTTTattcccattc at -89.0 from the transcription start; confirmed evidence (author statement; a person inferred or reviewed a computer inference of sequence function based on similarity to a consensus sequence.; binding of purified proteins; chip-exo evidence used in manual assertion; gene expression analysis; high-throughput rna-seq evidence; luciferase reporter gene assay evidence; chip-seq evidence used in manual assertion). PMID 20015147, 25222563, 37026477, 40259687, 26670385
    activator when bound to [2Fe-2S] cluster, site aagaaatagcGGTAATGCGTTTTATTCCCattcgtattt at -83.0 from the transcription start; confirmed evidence (a person inferred or reviewed a computer inference of sequence function based on similarity to a consensus sequence.; binding of purified proteins; chip-exo evidence used in manual assertion; gene expression analysis; high-throughput rna-seq evidence; luciferase reporter gene assay evidence; chip-seq evidence used in manual assertion). PMID 20015147, 25222563, 37026477, 40259687, 26670385
    activator when bound to [2Fe-2S] cluster, site tagcggtaatGCGTTTTATTCCCATTCGTatttttaata at -77.0 from the transcription start; confirmed evidence (a person inferred or reviewed a computer inference of sequence function based on similarity to a consensus sequence.; binding of purified proteins; chip-exo evidence used in manual assertion; high-throughput chip-exo evidence; gene expression analysis; high-throughput rna-seq evidence; luciferase reporter gene assay evidence; chip-seq evidence used in manual assertion). PMID 20015147, 25222563, 37026477, 40259687, 26670385
    activator when bound to [2Fe-2S] cluster, site gtaatgcgttTTATTCCCATTCGTAtttttaataa at -74.0 from the transcription start; confirmed evidence (a person inferred or reviewed a computer inference of sequence function based on similarity to a consensus sequence.; binding of purified proteins; chip-exo evidence used in manual assertion; high-throughput chip-exo evidence; gene expression analysis; high-throughput rna-seq evidence; luciferase reporter gene assay evidence; chip-seq evidence used in manual assertion). PMID 20015147, 25222563, 37026477, 40259687, 26670385
    activator when bound to [2Fe-2S] cluster, site gttttattccCATTCGTATTTTTAATAATtgaagtttat at -65.0 from the transcription start; confirmed evidence (a person inferred or reviewed a computer inference of sequence function based on similarity to a consensus sequence.; binding of purified proteins; chip-exo evidence used in manual assertion; high-throughput chip-exo evidence; gene expression analysis; high-throughput rna-seq evidence; luciferase reporter gene assay evidence; chip-seq evidence used in manual assertion). PMID 20015147, 25222563, 37026477, 40259687, 26670385
- oppABCDF (promoter oppAp, sigma28): oppA, oligopeptide ABC transporter periplasmic binding protein; oppB, murein tripeptide ABC transporter / oligopeptide ABC transporter inner membrane subunit OppB; oppC, murein tripeptide ABC transporter / oligopeptide ABC transporter inner membrane subunit OppC; oppD, murein tripeptide ABC transporter / oligopeptide ABC transporter ATP binding subunit OppD; oppF, murein tripeptide ABC transporter / oligopeptide ABC transporter ATP binding subunit OppF
    repressor when bound to [2Fe-2S] cluster, site ctttattggtAATGAGAATAATTAACAATtaaagagcgt at -136.0 from the transcription start; strong evidence (a person inferred or reviewed a computer inference of sequence function based on similarity to a consensus sequence.; binding of purified proteins; chip-seq evidence used in manual assertion). PMID 17921503, 26670385
- garPLRK-rnpB (promoter garPp, sigma70): garP, galactarate/D-glucarate transporter GarP; garL, α-dehydro-β-deoxy-D-glucarate aldolase; garR, tartronate semialdehyde reductase; garK, glycerate 2-kinase 1; rnpB, RNase P catalytic RNA component
    repressor when bound to [2Fe-2S] cluster, site cccgctatttAATATTACTGATTATTTTTattgttaccg at 90.0 from the transcription start; strong evidence (a person inferred or reviewed a computer inference of sequence function based on similarity to a consensus sequence.; binding of purified proteins). PMID 17921503
- gspCDEFGHIJKLMO (promoter gspCp3, sigma70): gspC, type II secretion system protein GspC; gspD, type II secretion system secretin GspDα; gspE, type II secretion system ATPase GspE; gspF, type II secretion system protein GspF; gspG, type II secretion system major pseudopilin GspG; gspH, type II secretion system minor pseudopilin GspH; gspI, type II secretion system minor pseudopilin GspI; gspJ, type II secretion system minor pseudopilin GspJ; gspK, type II secretion system minor pseudopilin GspK; gspL, type II secretion system protein GspL; gspM, type II secretion system protein GspM; gspO, type II secretion system prepilin peptidase
    repressor when bound to [2Fe-2S] cluster, site gattatttttAATGTGAATTATTTCCATAcaactatagt at 156.0 from the transcription start; strong evidence (a person inferred or reviewed a computer inference of sequence function based on similarity to a consensus sequence.; binding of purified proteins; chip-seq evidence used in manual assertion). PMID 17921503, 26670385
- ryhB (promoter yhhXp5, sigma70): ryhB, small regulatory RNA RyhB
    repressor when bound to [2Fe-2S] cluster, site gacaagtgcgAATGAGAATGATTATTATTgtctcgcgat at -15.0 from the transcription start; confirmed evidence (a person inferred or reviewed a computer inference of sequence function based on similarity to a consensus sequence.; binding of purified proteins; chip-exo evidence used in manual assertion; high-throughput rna-seq evidence; chip-seq evidence used in manual assertion). PMID 17921503, 25222563, 37026477, 26670385
    repressor when bound to [2Fe-2S] cluster, site ttggacaagtGCGAATGAGAATGATTATTattgtctcgc at -18.0 from the transcription start; strong evidence (automated inference based on similarity to consensus sequences; a person inferred or reviewed a computer inference of sequence function based on similarity to a consensus sequence.; chip-exo evidence used in manual assertion; gene expression analysis; high-throughput rna-seq evidence; chip-seq evidence used in manual assertion). PMID 11101675, 11917098, 25222563, 37026477, 26670385
    repressor when bound to [2Fe-2S] cluster, site aagtgcgaatGAGAATGATTATTATTGTCtcgcgatcag at -12.0 from the transcription start; strong evidence (automated inference based on similarity to consensus sequences; chip-exo evidence used in manual assertion; gene expression analysis; high-throughput rna-seq evidence; chip-seq evidence used in manual assertion). PMID 11101675, 11917098, 25222563, 37026477, 26670385
- fhuF (promoter fhuFp1, sigma70): fhuF, ferric-siderophore reductase FhuF
    repressor when bound to [2Fe-2S] cluster, site accaatatcaTATGATAATTTTTATCATTtgcaagccag at -62.0 from the transcription start; confirmed evidence (author statement; a person inferred or reviewed a computer inference of sequence function based on similarity to a consensus sequence.; automated inference based on similarity to consensus sequences; binding of purified proteins; chip-exo evidence used in manual assertion; chip-seq evidence used in manual assertion; gene expression analysis; high-throughput rna-seq evidence). PMID 11101675, 12475930, 17921503, 25222563, 32576675, 32813023, 37026477, 37240425, 26670385
    repressor when bound to [2Fe-2S] cluster, site tttcattgatAATGATAACCAATATCATAtgataatttt at -79.0 from the transcription start; confirmed evidence (a person inferred or reviewed a computer inference of sequence function based on similarity to a consensus sequence.; automated inference based on similarity to consensus sequences; binding of purified proteins; chip-exo evidence used in manual assertion; gene expression analysis; high-throughput rna-seq evidence; chip-seq evidence used in manual assertion). PMID 11101675, 12475930, 17921503, 25222563, 32576675, 32813023, 37026477, 37240425, 26670385
    repressor when bound to [2Fe-2S] cluster, site atcatatgatAATTTTTATCATTTGCAAGccagataaat at -56.0 from the transcription start; confirmed evidence (a person inferred or reviewed a computer inference of sequence function based on similarity to a consensus sequence.; automated inference based on similarity to consensus sequences; binding of purified proteins; chip-exo evidence used in manual assertion; chip-seq evidence used in manual assertion; gene expression analysis; high-throughput rna-seq evidence). PMID 11101675, 12475930, 17921503, 25222563, 32576675, 32813023, 37026477, 37240425, 26670385
    repressor when bound to [2Fe-2S] cluster, site catctctttcATTGATAATGATAACCAATatcatatgat at -85.0 from the transcription start; confirmed evidence (a person inferred or reviewed a computer inference of sequence function based on similarity to a consensus sequence.; automated inference based on similarity to consensus sequences; binding of purified proteins; chip-exo evidence used in manual assertion; gene expression analysis; high-throughput rna-seq evidence; chip-seq evidence used in manual assertion). PMID 11101675, 12475930, 17921503, 25222563, 32576675, 32813023, 37026477, 37240425, 26670385
- yjjZ (promoter yjjZp, sigma70): yjjZ, DUF1435 domain-containing protein YjjZ
    repressor when bound to [2Fe-2S] cluster, site atttatctggCTTGCAAATGATAAAAATTatcatatgat at -27.0 from the transcription start; confirmed evidence (a person inferred or reviewed a computer inference of sequence function based on similarity to a consensus sequence.; automated inference based on similarity to consensus sequences; binding of purified proteins; chip-exo evidence used in manual assertion; chip-seq evidence used in manual assertion; gene expression analysis; high-throughput rna-seq evidence). PMID 11101675, 12475930, 25222563, 32576675, 32813023, 37026477, 37240425, 26670385, 17921503
    repressor when bound to [2Fe-2S] cluster, site atcatatgatATTGGTTATCATTATCAATgaaagagatg at 3.0 from the transcription start; confirmed evidence (a person inferred or reviewed a computer inference of sequence function based on similarity to a consensus sequence.; automated inference based on similarity to consensus sequences; binding of purified proteins; chip-exo evidence used in manual assertion; gene expression analysis; high-throughput rna-seq evidence; chip-seq evidence used in manual assertion). PMID 11101675, 12475930, 25222563, 32576675, 32813023, 37026477, 37240425, 26670385, 17921503
- sodA (promoter sodAp, sigma70): sodA, superoxide dismutase (Mn)
    repressor when bound to [2Fe-2S] cluster, site gtacggcattGATAATCATTTTCAATATCatttaattaa at -33.0 from the transcription start; strong evidence (a person inferred or reviewed a computer inference of sequence function based on similarity to a consensus sequence.; binding of cellular extracts; chip-exo evidence used in manual assertion; gene expression analysis; high-throughput rna-seq evidence; chip-seq evidence used in manual assertion). PMID 21272324, 2180912, 25222563, 37026477, 26670385
    repressor when bound to [2Fe-2S] cluster, site ttacgaaaagTACGGCATTGATAATCATTttcaatatca at -42.0 from the transcription start; confirmed evidence (a person inferred or reviewed a computer inference of sequence function based on similarity to a consensus sequence.; binding of purified proteins; chip-exo evidence used in manual assertion; binding of cellular extracts; gene expression analysis; high-throughput rna-seq evidence; chip-seq evidence used in manual assertion). PMID 17921503, 21272324, 25222563, 37026477, 26670385, 8412671
    repressor when bound to [2Fe-2S] cluster, site aaagtacggcATTGATAATCATTTTCAATatcatttaat at -36.0 from the transcription start; confirmed evidence (a person inferred or reviewed a computer inference of sequence function based on similarity to a consensus sequence.; binding of purified proteins; chip-exo evidence used in manual assertion; binding of cellular extracts; gene expression analysis; high-throughput rna-seq evidence; chip-seq evidence used in manual assertion). PMID 17921503, 21272324, 25222563, 37026477, 26670385, 8412671
    repressor when bound to [2Fe-2S] cluster, site cggcattgatAATCATTTTCAATATCATTtaattaacta at -30.0 from the transcription start; confirmed evidence (a person inferred or reviewed a computer inference of sequence function based on similarity to a consensus sequence.; binding of purified proteins; chip-exo evidence used in manual assertion; gene expression analysis; high-throughput rna-seq evidence; chip-seq evidence used in manual assertion). PMID 17921503, 21272324, 25222563, 37026477, 26670385
- pyrC (promoter pyrCp, sigma70): pyrC, dihydroorotase
    repressor when bound to [2Fe-2S] cluster, site aagtgaagccAGGCGAAATTGTCATTCCATTTACtgattaatca at -88.5 from the transcription start; strong evidence (a person inferred or reviewed a computer inference of sequence function based on similarity to a consensus sequence.; binding of purified proteins; gene expression analysis). PMID 18176545
- nfeF (promoter yqjHp, sigma70): nfeF, NADPH-dependent Fe(3+)-chelate reductase
    repressor when bound to [2Fe-2S] cluster, site tgcatttatcATGATTAACAATCATTATCatttgcgagt at -15.0 from the transcription start; strong evidence (automated inference based on similarity to consensus sequences; a person inferred or reviewed a computer inference of sequence function based on similarity to a consensus sequence.; chip-exo evidence used in manual assertion; gene expression analysis; high-throughput rna-seq evidence). PMID 12746439, 21097627, 25222563, 37026477, 17921503
    repressor when bound to [2Fe-2S] cluster, site tatcatgattAACAATCATTATCATTTGCgagttttatt at -9.0 from the transcription start; strong evidence (automated inference based on similarity to consensus sequences; a person inferred or reviewed a computer inference of sequence function based on similarity to a consensus sequence.; chip-exo evidence used in manual assertion; high-throughput chip-seq evidence; gene expression analysis; high-throughput rna-seq evidence). PMID 12746439, 17921503, 21097627, 25222563, 37026477, 37240425
    repressor when bound to [2Fe-2S] cluster, site cgcttgcattTATCATGATTAACAATCATtatcatttgc at -19.0 from the transcription start; strong evidence (automated inference based on similarity to consensus sequences; a person inferred or reviewed a computer inference of sequence function based on similarity to a consensus sequence.; chip-exo evidence used in manual assertion; gene expression analysis; high-throughput rna-seq evidence). PMID 12746439, 21097627, 25222563, 37026477, 11812853, 17921503
- gltBDF (promoter gltBp, sigma70): gltB, glutamate synthase subunit GltB; gltD, glutamate synthase subunit GltD; gltF, periplasmic protein GltF
    repressor when bound to [2Fe-2S] cluster; weak evidence (gene expression analysis). PMID 21272324
- gnd-gndA (promoter gndp, sigma70): gndA, heat shock-induced protein GndA; gnd, 6-phosphogluconate dehydrogenase, decarboxylating
    repressor when bound to [2Fe-2S] cluster; weak evidence (gene expression analysis). PMID 21272324
- fumC (promoter fumCp2, sigma38): fumC, fumarase C
    repressor when bound to [2Fe-2S] cluster; weak evidence (gene expression analysis). PMID 21272324
- soxR (promoter soxRp, sigma70): soxR, DNA-binding transcriptional dual regulator SoxR
    repressor when bound to [2Fe-2S] cluster; weak evidence (gene expression analysis). PMID 21272324
- soxS (promoter soxSp, sigma70): soxS, DNA-binding transcriptional dual regulator SoxS
    repressor when bound to [2Fe-2S] cluster; weak evidence (gene expression analysis). PMID 21272324
- nac (promoter nacp, sigma54): nac, DNA-binding transcriptional dual regulator Nac
    repressor when bound to [2Fe-2S] cluster; weak evidence (gene expression analysis). PMID 21272324
- glnK-amtB (promoter glnKp, sigma54): glnK, nitrogen regulatory protein PII-2; amtB, ammonium transporter
    activator when bound to [2Fe-2S] cluster; weak evidence (gene expression analysis). PMID 21272324
    repressor when bound to [2Fe-2S] cluster; weak evidence (gene expression analysis). PMID 21272324
- aspC (promoter aspCp): aspC, aspartate aminotransferase
    repressor when bound to [2Fe-2S] cluster; weak evidence (gene expression analysis). PMID 21272324
- glnD (promoter glnDp): glnD, protein-PII uridylyltransferase/uridylyl-removing enzyme
    repressor when bound to [2Fe-2S] cluster; weak evidence (gene expression analysis). PMID 21272324
- ndh (promoter ndhp, sigma70): ndh, NADH:quinone oxidoreductase II
    repressor when bound to [2Fe-2S] cluster; weak evidence (gene expression analysis). PMID 21272324
- zwf (promoter zwfp, sigma70): zwf, NADP+-dependent glucose-6-phosphate dehydrogenase
    repressor when bound to [2Fe-2S] cluster; weak evidence (gene expression analysis). PMID 21272324
- gdhA (promoter gdhAp, sigma70): gdhA, glutamate dehydrogenase
    activator when bound to [2Fe-2S] cluster; weak evidence (gene expression analysis). PMID 21272324
    repressor when bound to [2Fe-2S] cluster; weak evidence (gene expression analysis). PMID 21272324
- fnr (promoter fnrp, sigma70): fnr, DNA-binding transcriptional dual regulator FNR
    repressor when bound to [2Fe-2S] cluster; weak evidence (gene expression analysis). PMID 21272324
- grcA (promoter grcAp1, sigma70): grcA, stress-induced alternate pyruvate formate-lyase subunit
    repressor when bound to [2Fe-2S] cluster; weak evidence (gene expression analysis). PMID 21272324
- lpdA (promoter lpdAp, sigma70): lpd, lipoamide dehydrogenase
    activator when bound to [2Fe-2S] cluster; weak evidence (gene expression analysis). PMID 21272324
    repressor when bound to [2Fe-2S] cluster; weak evidence (gene expression analysis). PMID 21272324
- mntP (promoter mntPp, sigma70): mntP, Mn2+ exporter
    activator when bound to [2Fe-2S] cluster, site atataaatccAAATGAAAATCGTTATCAATaaagcaatga at -71.5 from the transcription start; strong evidence (a person inferred or reviewed a computer inference of sequence function based on similarity to a consensus sequence.; chip-exo evidence used in manual assertion; automated inference based on similarity to consensus sequences; high-throughput rna-seq evidence; chip-seq evidence used in manual assertion). PMID 1905371, 21908668, 26670385
- rcnAB (promoter rcnAp, sigma70): rcnA, Ni2+/Co2+ exporter; rcnB, periplasmic protein involved in Ni/Co export
    repressor when bound to [2Fe-2S] cluster, site attgccgaatTAATACTAAGAATTATTATCAtgaccgaatt at 81.0 from the transcription start; weak evidence (automated inference based on similarity to consensus sequences; gene expression analysis). PMID 17120142
    repressor when bound to [2Fe-2S] cluster, site gaattaatacTAAGAATTATTATCATGACCGaatttacaac at 87.0 from the transcription start; weak evidence (automated inference based on similarity to consensus sequences; gene expression analysis). PMID 17120142
    repressor when bound to [2Fe-2S] cluster, site cagattgccgAATTAATACTAAGAATTATTAtcatgaccga at 78.0 from the transcription start; weak evidence (a person inferred or reviewed a computer inference of sequence function based on similarity to a consensus sequence.; automated inference based on similarity to consensus sequences; gene expression analysis). PMID 17120142
-  (promoter crlp1, sigma70): 
    repressor when bound to [2Fe-2S] cluster; strong evidence (binding of purified proteins; gene expression analysis). PMID 17224606
- ompW (promoter ompWp): ompW, outer membrane protein W
    activator when bound to [2Fe-2S] cluster; weak evidence (gene expression analysis). PMID 31634530
- esrE (promoter esrEp, sigma70): esrE, small RNA EsrE
    activator when bound to [2Fe-2S] cluster; strong evidence (binding of purified proteins; gene expression analysis). PMID 31693839
- gltBDF (promoter gltBp2, sigma38): gltB, glutamate synthase subunit GltB; gltD, glutamate synthase subunit GltD; gltF, periplasmic protein GltF
    repressor when bound to [2Fe-2S] cluster; weak evidence (gene expression analysis). PMID 21272324
-  (promoter crlp1, sigma38): 
    repressor when bound to [2Fe-2S] cluster; strong evidence (binding of purified proteins; gene expression analysis). PMID 17224606
- ompF (promoter ompFp2, sigma38): ompF, outer membrane porin F
    activator when bound to [2Fe-2S] cluster; weak evidence (gene expression analysis). PMID 15659676
- gpmA (promoter gpmAp4, sigma38): gpmA, 2,3-bisphosphoglycerate-dependent phosphoglycerate mutase
    repressor when bound to [2Fe-2S] cluster, site gcaatataatGAGAATTATTATCATTAAAagatgatttg at 6.0 from the transcription start; strong evidence (automated inference based on similarity to consensus sequences; chip-exo evidence used in manual assertion; high-throughput chip-exo evidence; a person inferred or reviewed a computer inference of sequence function based on similarity to a consensus sequence.; chip-seq evidence used in manual assertion; gene expression analysis; high-throughput rna-seq evidence). PMID 11101675, 37026477, 37240425, 26670385, 25222563
    repressor when bound to [2Fe-2S] cluster, site ggcaatataaTGAGAATTATTATCAttaaaagatg at 3.0 from the transcription start; confirmed evidence (automated inference based on similarity to consensus sequences; a person inferred or reviewed a computer inference of sequence function based on similarity to a consensus sequence.; binding of purified proteins; chip-exo evidence used in manual assertion; high-throughput chip-exo evidence; chip-seq evidence used in manual assertion; gene expression analysis; high-throughput rna-seq evidence). PMID 11101675, 17921503, 37026477, 37240425, 26670385, 25222563
- rmf: rmf, ribosome modulation factor
    activator when bound to [2Fe-2S] cluster; strong evidence (binding of purified proteins; quantitative reverse transcription polymerase chain reaction evidence). PMID 36902154
- rsd: rsd, regulator of sigma D
    repressor when bound to [2Fe-2S] cluster; strong evidence (binding of purified proteins; quantitative reverse transcription polymerase chain reaction evidence). PMID 36902154
- yjcH-actP: yjcH, DUF485 domain-containing inner membrane protein YjcH; actP, acetate/glycolate:cation symporter
    repressor when bound to [2Fe-2S] cluster; weak evidence (high-throughput chip-exo evidence; high-throughput rna-seq evidence). PMID 37026477
- araB: araB, ribulokinase
    activator when bound to [2Fe-2S] cluster, site atggtgagatTGAGAATATAACCTTtcattcccag at -473.0 from the first gene; strong evidence (automated inference based on similarity to consensus sequences; high-throughput chip-exo evidence; high-throughput rna-seq evidence). PMID 37026477
- ansB: ansB, L-asparaginase 2
    activator when bound to [2Fe-2S] cluster; weak evidence (high-throughput chip-exo evidence; high-throughput rna-seq evidence). PMID 37026477
- argF-xynR: argF, CP4-6 prophage; ornithine carbamoyltransferase ArgF; xynR, CP4-6 prophage; DNA-binding transcriptional repressor XynR
    activator when bound to [2Fe-2S] cluster, site tcataaagaaGGCCAATCATTCTCAtttctgactc at -213.0 from the first gene; strong evidence (chip-exo evidence used in manual assertion; automated inference based on similarity to consensus sequences; high-throughput chip-exo evidence; high-throughput rna-seq evidence; chip-seq evidence used in manual assertion). PMID 25222563, 37026477, 26670385
- argG: argG, argininosuccinate synthetase
    repressor when bound to [2Fe-2S] cluster, site tgttattttaTGACGACGATTCTCAagcatctccc at 8.0 from the first gene; strong evidence (a person inferred or reviewed a computer inference of sequence function based on similarity to a consensus sequence.; high-throughput chip-exo evidence; high-throughput rna-seq evidence). PMID 37026477
- mocA: mocA, molybdenum cofactor cytidylyltransferase
    repressor when bound to [2Fe-2S] cluster; weak evidence (chip-exo evidence used in manual assertion; high-throughput rna-seq evidence). PMID 37026477
- bfd: bfd, bacterioferritin-associated ferredoxin
    repressor when bound to [2Fe-2S] cluster, site gtaattgaaaTAAGAACTATTTTCAtttatttttg at -40.0 from the first gene; strong evidence (a person inferred or reviewed a computer inference of sequence function based on similarity to a consensus sequence.; high-throughput chip-exo evidence; chip-seq evidence used in manual assertion; high-throughput rna-seq evidence). PMID 37026477, 37240425, 26670385
- narQ: narQ, sensor histidine kinase NarQ
    activator when bound to [2Fe-2S] cluster; weak evidence (chip-exo evidence used in manual assertion; high-throughput rna-seq evidence). PMID 37026477
- paaABCDEFGHIJK: paaA, phenylacetyl-CoA 1,2-epoxidase, monooxygenase subunit; paaB, phenylacetyl-CoA 1,2-epoxidase subunit B; paaC, phenylacetyl-CoA 1,2-epoxidase, structural subunit; paaD, phenylacetate degradation protein; paaE, phenylacetyl-CoA 1,2-epoxidase, reductase subunit; paaF, putative 2,3-dehydroadipyl-CoA hydratase; paaG, putative ring 1,2-epoxyphenylacetyl-CoA isomerase (oxepin-CoA forming); paaH, 3-hydroxyadipyl-CoA dehydrogenase; paaI, phenylacetyl-CoA thioesterase; paaJ, β-ketoadipyl-CoA thiolase; paaK, phenylacetate-CoA ligase
    repressor when bound to [2Fe-2S] cluster; weak evidence (chip-exo evidence used in manual assertion; high-throughput rna-seq evidence). PMID 37026477
- bssR: bssR, regulator of biofilm formation
    activator when bound to [2Fe-2S] cluster, site ttcatcagttTGAGAATGCGCGGGCtggcgtgctg at -1022.0 from the first gene; strong evidence (a person inferred or reviewed a computer inference of sequence function based on similarity to a consensus sequence.; high-throughput chip-exo evidence; high-throughput rna-seq evidence). PMID 37026477
- cadC: cadC, DNA-binding transcriptional activator CadC
    activator when bound to [2Fe-2S] cluster, site attttctgaaTGAGAACAAAGAGAAatgtatcagt at -316.0 from the first gene; strong evidence (a person inferred or reviewed a computer inference of sequence function based on similarity to a consensus sequence.; high-throughput chip-exo evidence; high-throughput rna-seq evidence). PMID 37026477
- cusC: cusC, copper/silver export system outer membrane channel
    activator when bound to [2Fe-2S] cluster, site aatgcccgtgCCGCAGCAGTTCTCActcagccaga at 100.0 from the first gene; strong evidence (a person inferred or reviewed a computer inference of sequence function based on similarity to a consensus sequence.; high-throughput chip-exo evidence; high-throughput rna-seq evidence). PMID 37026477
- dmsABC: dmsA, dimethyl sulfoxide reductase subunit A; dmsB, dimethyl sulfoxide reductase subunit B; dmsC, dimethyl sulfoxide reductase subunit C
    activator when bound to [2Fe-2S] cluster, site cgggcaaaatTGAGATTTATTCGCAggcgctggct at 1956.0 from the first gene; strong evidence (a person inferred or reviewed a computer inference of sequence function based on similarity to a consensus sequence.; high-throughput chip-exo evidence; high-throughput rna-seq evidence; chip-seq evidence used in manual assertion). PMID 37026477, 26670385
- eamA: eamA, cysteine/O-acetylserine exporter EamA
    repressor when bound to [2Fe-2S] cluster, site tgtagttgatTGAGAAGATTTTCGTtttgctggtg at -592.0 from the first gene; strong evidence (a person inferred or reviewed a computer inference of sequence function based on similarity to a consensus sequence.; high-throughput chip-exo evidence; high-throughput rna-seq evidence; chip-seq evidence used in manual assertion). PMID 37026477, 26670385
- efeOB: efeO, Fe(2+) transport system protein EfeO; efeB, heme-containing peroxidase/deferrochelatase
    repressor when bound to [2Fe-2S] cluster, site ttctttgccgTAATGATAATCGCTAtcactgcgat at -956.0 from the first gene; strong evidence (a person inferred or reviewed a computer inference of sequence function based on similarity to a consensus sequence.; high-throughput chip-exo evidence; high-throughput chip-seq evidence; high-throughput rna-seq evidence; chip-seq evidence used in manual assertion). PMID 37026477, 37240425, 26670385
- erpA: erpA, iron-sulfur cluster insertion protein ErpA
    repressor when bound to [2Fe-2S] cluster, site cttctctcttCAACGCCCATTCTCAtccagcgcaa at 399.0 from the first gene; strong evidence (a person inferred or reviewed a computer inference of sequence function based on similarity to a consensus sequence.; high-throughput chip-exo evidence; high-throughput rna-seq evidence). PMID 37026477
- ftnB: ftnB, putative ferritin-like protein
    activator when bound to [2Fe-2S] cluster, site atggcaaccgCTGGAATGCTTCTCAaactcaactc at 17.0 from the first gene; strong evidence (chip-exo evidence used in manual assertion; a person inferred or reviewed a computer inference of sequence function based on similarity to a consensus sequence.; high-throughput chip-exo evidence; high-throughput rna-seq evidence; chip-seq evidence used in manual assertion). PMID 25222563, 37026477, 26670385
    activator when bound to [2Fe-2S] cluster, site tcattgcagtTACATTGATTTCATCAATGaaatgtaaaa at -208.0 from the first gene; strong evidence (a person inferred or reviewed a computer inference of sequence function based on similarity to a consensus sequence.; high-throughput chip-seq evidence; high-throughput rna-seq evidence). PMID 37240425
- glpFK: glpF, glycerol facilitator; glpK, glycerol kinase
    activator when bound to [2Fe-2S] cluster, site tgctgtacttTTGCTTCCAGTTTCTCAAAcacttctaat at -455.0 from the first gene; strong evidence (chip-exo evidence used in manual assertion; a person inferred or reviewed a computer inference of sequence function based on similarity to a consensus sequence.; high-throughput rna-seq evidence). PMID 37026477, 25222563
- pepE: pepE, peptidase E
    activator when bound to [2Fe-2S] cluster; weak evidence (chip-exo evidence used in manual assertion; high-throughput rna-seq evidence). PMID 37026477
- pstB: pstB, phosphate ABC transporter ATP binding subunit
    repressor when bound to [2Fe-2S] cluster; weak evidence (chip-exo evidence used in manual assertion; high-throughput rna-seq evidence). PMID 37026477
- purL: purL, phosphoribosylformylglycinamide synthetase
    repressor when bound to [2Fe-2S] cluster; weak evidence (chip-exo evidence used in manual assertion; high-throughput rna-seq evidence). PMID 37026477

Regulon: Fur regulon
The transcriptional activator FUR, for "Ferric Uptake Regulation," is capable of controlling its own synthesis and controls the transcription of genes involved in iron homeostasis and a minor sigma factor that initiates transcription of ferric citrate transport genes in response to the presence of periplasmic iron(III) dicitrate. This regulator also participates in the regulation of transcription of many other genes involved in different cellular functions, including the following: flagellum chemotaxis methionine biosynthesis acid and oxidative stresses metal ion stress resistance to cobalt and nickel [] the tricarboxylic acid cycle glycolysis and gluconeogenesis respiration porins purine metabolism 2,3-dihydroxybenzoate biosynthesis and phage DNA packaging. Based on transcriptome analysis, expression levels of a set of genes regulated by Fur change substantially in response to antibiotic treatment [] Iron homeostasis influences the evolution of ciprofloxacin resistance [] FUR is a transcriptional repressor but also can be an activator; the positive regulation of this regulator is mediated by the indirect effect of RhyB, which is an antisense small RNA FUR is a sensor of the concentration of intracellular iron, and the genetic repression occurs when the physiological inducer, iron (Fe2+), binds to FUR.
Encoded by: fur
Also called: Fur
Active forms: Fur, [2Fe-2S] cluster DNA-binding transcriptional dual regulator
Effectors that activate it: Fe2+
Effectors bound in the interactions listed: [2Fe-2S] cluster
